tifluadom
organism not stated, Comparative Toxicogenomics Database, MeSH C035470

Interactions in context:
- tifluadom binds to and results in increased activity of OPRK1 protein (PMID 2558758, 8968362)
